A drug

Properties:
* Formula: C25H39NO3
* Exact mass: 401.2930
* Mol weight: 401.58

Efficacy:
* Antiobesity, Pancreatic lipase inhibitor

Targets:
* PNLIP

Pathways of the targets:
* Glycerolipid metabolism (hsa00561)
* Pancreatic secretion (hsa04972)
* Fat digestion and absorption (hsa04975)

The drug described above: Cetilistat (JAN/USAN/INN)
KEGG drug D09208
Also called: Oblean (TN)

Classification:
* Target-based classification of drugs > Enzymes > Hydrolases (EC3) > Carboxylic-ester hydrolases > PNLIP
* New drug approvals in Japan [br08318.html] > Drugs with new active ingredients

Cross-references:
* CAS: 282526-98-1
* PubChem: 96025888
* LigandBox: D09208
* J-GLOBAL: J2.630.999I
